Ligand: citric acid
Type: metabolite

Targets:
1. TRPP2 [PKD2L1] (activator, agonist; pEC50 1.7; human; PMID 16891422)
2. TRPV4 [Trpv4] (activator, agonist; pEC50 5.6; mouse; PMID 12692122)